Organism: Danio rerio (Zebrafish) (Brachydanio rerio)

Sub-pathway: (N(omega)-L-arginino)succinate from L-aspartate and L-citrulline
Step 1 of 1: Argininosuccinate synthase, gene ass1, UniProt Q66I24, EC 6.3.4.5
  L-citrulline + L-aspartate + ATP = 2-(N(omega)-L-arginino)succinate + AMP + diphosphate + H(+) [RHEA:10932]
  Location: Cytoplasm, cytosol
  Evidence for the pathway: by similarity

Pathway: urea cycle (nitrogen metabolism) in Danio rerio (Zebrafish) (Brachydanio rerio).
